Equation: (Z)-2-(indol-3-yl)-1-thioacetohydroximate + UDP-alpha-D-glucose = (Z)-indolylmethyl desulfoglucosinolate + UDP
Left side:
- (Z)-2-(indol-3-yl)-1-thioacetohydroximate: CHEBI:187899; formula C10H9N2OS, charge -1; SMILES O/N=C(\[S-])Cc1c[nH]c2ccccc12
- UDP-alpha-D-glucose [UDP-α-D-glucose(2−)]: CHEBI:58885; formula C15H22N2O17P2, charge -2; SMILES O=c1ccn([C@@H]2O[C@H](COP(=O)([O-])OP(=O)([O-])O[C@H]3O[C@H](CO)[C@@H](O)[C@H](O)[C@H]3O)[C@@H](O)[C@H]2O)c(=O)[nH]1
Right side:
- (Z)-indolylmethyl desulfoglucosinolate: CHEBI:136527; formula C16H20N2O6S, charge 0; SMILES OC[C@H]1O[C@@H](S/C(Cc2c[nH]c3ccccc23)=N\O)[C@H](O)[C@@H](O)[C@@H]1O
- UDP [UDP(3−)]: CHEBI:58223; formula C9H11N2O12P2, charge -3; SMILES O=c1ccn([C@@H]2O[C@H](COP(=O)([O-])OP(=O)([O-])[O-])[C@@H](O)[C@H]2O)c(=O)[nH]1
Reaction SMILES (left to right): O/N=C(\[S-])CC1=CNC2=C1C=CC=C2.O=C1C=CN([C@@H]2O[C@H](COP(=O)([O-])OP(=O)([O-])O[C@H]3O[C@H](CO)[C@@H](O)[C@H](O)[C@H]3O)[C@@H](O)[C@H]2O)C(=O)N1>>OC[C@H]1O[C@@H](S/C(C/C2=C/NC3=CC=CC=C32)=N\O)[C@H](O)[C@@H](O)[C@@H]1O.O=C1C=CN([C@@H]2O[C@H](COP(=O)([O-])OP(=O)([O-])[O-])[C@@H](O)[C@H]2O)C(=O)N1
Status: approved, chemically balanced.

Enzymes curated in Swiss-Prot (1 proteins, 1 organisms):
- Arabidopsis thaliana (Mouse-ear cress): UGT74B1 (O48676; experimental; PMID:15584955)

Literature: PMID:8373190, PMID:2524977, PMID:11198818, PMID:12060294, PMID:15584955

Enzyme classification: EC 2.4.1.195, N-hydroxythioamide S-beta-glucosyltransferase
Cross-references: MetaCyc RXN-1442; KEGG R08164
Rhea entry RHEA:52152.
